D-galactose degradation II (MetaCyc pathway; reactions matched in BKMS-react)

- glucose 1-dehydrogenase (NAD+) (EC 1.1.1.118); galactose 1-dehydrogenase (NADP+) (EC 1.1.1.120) [Homo sapiens DHDH; Mus musculus Dhdh]; aldose 1-dehydrogenase (NAD+) (EC 1.1.1.121); D-threo-aldose 1-dehydrogenase (EC 1.1.1.122) [Homo sapiens HSD17B14; Mus musculus Hsd17b14]; aldose 1-dehydrogenase [NAD(P)+] (EC 1.1.1.359); L-arabinose 1-dehydrogenase [NAD(P)+] (EC 1.1.1.376); glucose 1-dehydrogenase [NAD(P)+] (EC 1.1.1.47) [Homo sapiens H6PD; Mus musculus H6pd; Escherichia coli K-12 ygfF; Bacillus subtilis subsp. subtilis str. 168 ycdF, gdh]; D-galactose 1-dehydrogenase (EC 1.1.1.48): D-galactose + NAD+ = D-galactono-1,4-lactone + NADH + H+
   note: possibly two-step reaction (R08544+intramolecular rearrangement); natural substrates
   ids: KEGG R01094,R08544; MetaCyc GALACTODEHYDROG-RXN,RXN-14234_WOP; SABIO-RK 1356,7820; BRENDA BR29311,BS187080,BS460837
- gluconolactonase (EC 3.1.1.17) [Homo sapiens RGN; Mus musculus Rgn]; 1,4-lactonase (EC 3.1.1.25); no enzyme assigned: D-galactono-1,5-lactone + H2O = D-galactonate
   note: natural substrates
   ids: KEGG R03034; MetaCyc GALACTONOLACTONASE-RXN; SABIO-RK 12005; BRENDA BS381743
Gene names in square brackets are Swiss-Prot proteins with that EC number.